Regulator: MAP3K10
Type: protein
Organism: Homo sapiens
Identifier: Q02779
Protein name: Mitogen-activated protein kinase kinase kinase 10

Targets:
- MAP3K10 up-regulates the activity of NEUROD1 by binding. PMID 12881483
- MAP3K10 up-regulates the activity of MAP2K4 by phosphorylation. PMID 9182538
- MAP3K10 down-regulates TCF3 by phosphorylation at Ser359, Ser379, Ser352, Ser341, Thr355. PMID 19801649